Organism: Homo sapiens

Receptors in cell-cell communication lists:
- TEK (Angiopoietin-1 receptor): listed by Kirouac 2010

Ligand: angiopoietin-like 4 (ANGPTL4)